Anhydrotic Ectodermal Dysplasias
Organism: Homo sapiens
Source: DisGeNet, disease

Members (3):
1. BMS1, GJB6, ITGB4